Protein: WDR44 (WD repeat domain 44)
Species: Homo sapiens
Database: PhosphoSitePlus regulatory sites
Protein type: Motility/polarity/chemotaxis; Vesicle
UniProt: Q5JSH3

Modified sites with a known effect (1):
- S344 phosphorylation: PQRPRSNsGRELTDE | function: molecular association, regulation; protein conformation | protein binding: RAB11A (induced) | PMID 36463963
